bifenthrin
Gallus gallus, Comparative Toxicogenomics Database, MeSH C099952

Interactions in context:
- bifenthrin binds to and results in increased activity of ESR1 protein (PMID 33049310)
